okenone biosynthesis (MetaCyc pathway)

5 reactions in ModelSEED biochemistry, ordered through shared intermediates.

1. Neurosporene + Acceptor <=> Lycopene + Donor-H2
  all-trans-neurosporene desaturase, rxn22878; EC 1.3.99.-
2. Lycopene => gamma-Carotene
  carotenoid beta-end group lyase (decyclizing), rxn03646; EC 5.5.1.19
3. 1'-Hydroxy-gamma-carotene => 1'-hydroxy-1',2'-dihydro-beta,psi-caroten-4'-one
  unnamed reaction, rxn47752
4. S-Adenosyl-L-methionine + 1'-hydroxy-1',2'-dihydro-beta,psi-caroten-4'-one <=> S-Adenosyl-homocysteine + H+ + Thiothece-474
  unnamed reaction, rxn41943
5. Thiothece-474 + 2 Acceptor <=> Okenone + 2 Donor-H2
  gamma-carotene desaturasemethyltransferase, rxn43128

Classes: C40 Carotenoid Biosynthesis; Tetraterpenoid Biosynthesis; Carotenoid Biosynthesis; Terpenoid Biosynthesis; Secondary Metabolite Biosynthesis